Caption: Schematic representation of the biosynthetic pathway for non-methylene-interrupted PUFAs in plants. The ubiquitous essential fatty acids linoleic acid and a-linolenic acid can undergo either Δ5-desaturation to yield the C18 NMI-PUFAs pinolenic acid (PNA; n-6) or coniferonic acid (CON; n-3), or undergo C2 Δ9-elongation to generate a methylene-interrupted intermediate eicosadienoic acid (EDA; n-6) or eicosatrienoic acid (ETA; n-3) which then undergo Δ5-desaturation to yield the NMI-PUFAs sciadonic acid (SCA; n-6) or juniperonic acid (JPA; n-3). The same enzymes (Δ9-elongase, Δ5-desaturase) recognise both omega-6 and omega-3 substrates.
Paper: Nutritional enhancement in plants – green and greener. Johnathan A Napier, et al. Curr Opin Biotechnol. 2020 Feb;61:122-127. PMC7103755, F2
Pathway figure: Biosynthetic pathway for non-methylene-interrupted PUFAs in plants
